STBD1 (starch binding domain 1)
Signalling relations curated in SPIKE. Organism: Homo sapiens.

- Interacts with: GABARAPL2 [PMID 20562859]; GABARAP [PMID 20562859]; ATF7IP (Y2H) [PMID 15231748]; GABARAPL1 [PMID 20562859]